Organism: not recorded
Copies in the complex: 2

Reactions catalysed
γ-Glutamylcysteine => L-Cysteine + Pyroglutamic acid
(5-L-Glutamyl)-L-amino acid  => Pyroglutamic acid + L-amino acid

Enzyme or complex: Gamma-glutamylcyclotransferase (IP08408p, Dmel\CG32196, UniProt Q4V4R0)